Organism: Orientia tsutsugamushi (strain Ikeda) (Rickettsia tsutsugamushi)

Member: Elongation factor P, gene efp (OTT_0008), UniProt B3CQC7
  Location: Cytoplasm
  Function: Involved in peptide bond synthesis. Stimulates efficient translation and peptide-bond synthesis on native or reconstituted 70S ribosomes in vitro. Probably functions indirectly by altering the affinity of the ribosome for aminoacyl-tRNA, thus increasing their reactivity as acceptors for peptidyl transferase.
  Evidence for the pathway: by sequence model

Pathway: polypeptide chain elongation (protein biosynthesis) in Orientia tsutsugamushi (strain Ikeda) (Rickettsia tsutsugamushi).
